(S)-allantoin degradation in Salmonella dublin (strain CT_02021853)

Class: Nitrogen metabolism

Member: Ureidoglycolate lyase, gene allA (SeD_A0564), UniProt B5FLM6, EC 4.3.2.3
  (S)-ureidoglycolate = urea + glyoxylate [RHEA:11304]
  Cofactors: Ni(2+)
  Function: Catalyzes the catabolism of the allantoin degradation intermediate (S)-ureidoglycolate, generating urea and glyoxylate. Involved in the utilization of allantoin as nitrogen source.
  Evidence for the pathway: by sequence model

Sub-pathway: allantoate from (S)-allantoin
Step 1 of 1: Allantoinase, gene allB (SeD_A0571), UniProt B5FLN3, EC 3.5.2.5
  (S)-allantoin + H2O = allantoate + H(+) [RHEA:17029]
  Cofactors: Zn(2+)
  Evidence for the pathway: by sequence model
